IMP biosynthesis via de novo pathway in Mycobacterium marinum (strain ATCC BAA-535 / M)

Class: Purine metabolism

Sub-pathway: 5-amino-1-(5-phospho-D-ribosyl)imidazole-4-carboxamide from 5-amino-1-(5-phospho-D-ribosyl)imidazole-4-carboxylate
Step 1 of 2: Phosphoribosylaminoimidazole-succinocarboxamide synthase, gene purC (MMAR_4909), UniProt B2HH58, EC 6.3.2.6
  5-amino-1-(5-phospho-D-ribosyl)imidazole-4-carboxylate + L-aspartate + ATP = (2S)-2-[5-amino-1-(5-phospho-beta-D-ribosyl)imidazole-4-carboxamido]succinate + ADP + phosphate + 2 H(+) [RHEA:22628]
  Evidence for the pathway: by sequence model

Sub-pathway: 5-formamido-1-(5-phospho-D-ribosyl)imidazole-4-carboxamide from 5-amino-1-(5-phospho-D-ribosyl)imidazole-4-carboxamide (10-formyl THF route)
Step 1 of 1: Bifunctional purine biosynthesis protein PurH, gene purH (MMAR_4542), UniProt B2HEC3, EC 2.1.2.3, 3.5.4.10
  (6R)-10-formyltetrahydrofolate + 5-amino-1-(5-phospho-beta-D-ribosyl)imidazole-4-carboxamide = 5-formamido-1-(5-phospho-D-ribosyl)imidazole-4-carboxamide + (6S)-5,6,7,8-tetrahydrofolate [RHEA:22192]
  IMP + H2O = 5-formamido-1-(5-phospho-D-ribosyl)imidazole-4-carboxamide [RHEA:18445]
  Evidence for the pathway: by sequence model

Sub-pathway: IMP from 5-formamido-1-(5-phospho-D-ribosyl)imidazole-4-carboxamide
Step 1 of 1: Bifunctional purine biosynthesis protein PurH, gene purH (MMAR_4542), UniProt B2HEC3, EC 2.1.2.3, 3.5.4.10
  (6R)-10-formyltetrahydrofolate + 5-amino-1-(5-phospho-beta-D-ribosyl)imidazole-4-carboxamide = 5-formamido-1-(5-phospho-D-ribosyl)imidazole-4-carboxamide + (6S)-5,6,7,8-tetrahydrofolate [RHEA:22192]
  IMP + H2O = 5-formamido-1-(5-phospho-D-ribosyl)imidazole-4-carboxamide [RHEA:18445]
  Evidence for the pathway: by sequence model
